MNXR113376: (+)-thujan-3-ol:NAD+ oxidoreductase

Reaction: NADH + H(+) + (+)-beta-thujone = (+)-Thujan-3-ol + NAD(+)
Mass and charge balanced.
Compounds:
- NADH (MNXM10; chebi:57945), C21H27N7O14P2, charge -2, SMILES NC(=O)C1=CN([C@@H]2O[C@H](COP(=O)([O-])OP(=O)([O-])OC[C@H]3O[C@@H](N4C=NC5=C4N=CN=C5N)[C@H](O)[C@@H]3O)[C@@H](O)[C@H]2O)C=CC1
- H(+) (MNXM1; mnx:PROTON), H, charge 1, SMILES [H+]
- (+)-beta-thujone (MNXM741733; chebi:50045), C10H16O, charge 0, SMILES CC(C)[C@]12CC(=O)[C@@H](C)[C@H]1C2
- (+)-Thujan-3-ol (MNXM144834; keggC:C20261), C10H18O, charge 0, SMILES CC(C)[C@@]12C[C@@H]1[C@H](C)[C@@H](O)C2
- NAD(+) (MNXM8; chebi:57540), C21H26N7O14P2, charge -1, SMILES NC(=O)C1=CC=C[N+]([C@@H]2O[C@H](COP(=O)([O-])OP(=O)([O-])OC[C@H]3O[C@@H](N4C=NC5=C4N=CN=C5N)[C@H](O)[C@@H]3O)[C@@H](O)[C@H]2O)=C1
EC numbers: 1.1.1.323 ((+)-thujan-3-ol dehydrogenase)

The same reaction in each source database:
- KEGG R09986 ((+)-thujan-3-ol:NAD+ oxidoreductase): (+)-Thujan-3-ol + NAD+ <=> (+)-Thujan-3-one + NADH + H+
